Caption: Schematic presentation of the hydrogen peroxide-mediated regulation of phosphorylation signals in response to extracellular stimuli. When a hydrophilic growth factor binds RTK, tyrosine phosphorylation occurs on the receptor. PTP in its active form dephosphorylates RTK, so that only weak phosphorylation signals are transmitted to the nucleus (the upper pathway). When NADPH oxidase (NOX) is activated by ligand binding, superoxide is simultaneously produced and dismutated to hydrogen peroxide. Because catalytic cysteine in PTP is highly sensitive to hydrogen peroxide, the catalytic cysteine sulfhydryl (Cys-SH) is oxidized to cysteine sulfenic acid (Cys-SOH), which causes transient inactivation of PTP. Accordingly, the activated state of RTK with phosphorylated tyrosine is sustained, which transmits mitotic signal for an extended period of time (the lower pathway). Cys-SOH can be reduced back to Cys-SH by reductants such as glutathione (GSH), which ceases the signal transmission. When hydrogen peroxide is produced excessively, PTP is inactivated by intramolecular disulfide bond formation. This mechanism prolongs the phosphorylation signal and hence causes tumorigenic growth of the cells. Terms: Y, tyrosine residue; P, phosphate group; RTK, receptor for tyrosine kinase; PTP; phosphotyrosine phosphatase, NOX; NADPH-dependent oxidase, SH; sulfhydryl, SOH; sulfenic acid.
Paper: Redox reactions in mammalian spermatogenesis and the potential targets of reactive oxygen species under oxidative stress. Junichi Fujii, et al. Spermatogenesis. 2014 May-Aug;4(2):e979108. PMC4581049, F1
Pathway figure: Schematic presentation of the hydrogen peroxide-mediated regulation of phosphorylation signals in response to extracellular stimuli
